Organism: Homo sapiens
Source: CORUM
Cell line: in vitro; COS-7 cells
Purification: anti tag coimmunoprecipitation
Reference: PMID 11266503

Subunits (2):
- NRIP1 (nuclear receptor interacting protein 1): Nuclear receptor-interacting protein 1
- YWHAH (tyrosine 3-monooxygenase/tryptophan 5-monooxygenase activation protein eta): 14-3-3 protein eta

Complex: NRIP1-YWHAH complex
The 14–3-3 protein YWHAH can interact with the nuclear receptor corepressor RIP140 and change its subcellular localization. It is suggested that the positive effect of 14–3-3 on GR transactivation is due to 14–3-3 binding to RIP140 and removing the negatively acting RIP140 from the nucleus, allowing positively acting coactivator proteins to interact with the receptor.
Functions: nucleus; cytoplasm; positive regulation of DNA-templated transcription
